Relations of Homo sapiens LINC01145 in Comparative Toxicogenomics Database, through Pathway Commons

LINC01145 is affected by aristolochic acid A [PMID 33212167]; bisphenol A [PMID 31715268].